Left side:
- L-cystine [L-cystine zwitterion]: CHEBI:35491; formula C6H12N2O4S2, charge 0; SMILES [NH3+][C@@H](CSSC[C@H]([NH3+])C(=O)[O-])C(=O)[O-]
- O2 [dioxygen]: CHEBI:15379; formula O2, charge 0; SMILES O=O
- H2O [water]: CHEBI:15377; formula H2O, charge 0; SMILES O
Right side:
- (2R)-2-amino-2-carboxylatoethyl-disulfanyl-oxopropanoate [(2R)-2-ammonio-2-carboxylatoethyl-disulfanyl-oxopropanoate]: CHEBI:144484; formula C6H8NO5S2, charge -1; SMILES [NH3+][C@@H](CSSCC(=O)C(=O)[O-])C(=O)[O-]
- H2O2 [hydrogen peroxide]: CHEBI:16240; formula H2O2, charge 0; SMILES OO
- NH4(+) [ammonium]: CHEBI:28938; formula H4N, charge 1; SMILES [NH4+]
Reaction SMILES (left to right): [NH3+][C@@H](CSSC[C@H]([NH3+])C(=O)[O-])C(=O)[O-].O=O.[H]O[H]>>[NH3+][C@@H](CSSCC(=O)C(=O)[O-])C(=O)[O-].[H]OO[H].[H][N+]([H])([H])[H]
Status: approved, chemically balanced.

Enzymes curated in Swiss-Prot (2 proteins, 2 organisms):
- Ophiophagus hannah (King cobra) (Naja hannah): L-amino-acid oxidase (P81383; experimental; PMID:2044840)
- Rhodococcus opacus (Nocardia opaca): L-amino acid oxidase (Q8VPD4; experimental)

Literature: PMID:2044840

These participants make up RHEA:61284: L-cystine + O2 + H2O = (2R)-2-amino-2-carboxylatoethyl-disulfanyl-oxopropanoate + H2O2 + NH4(+)
Gene Ontology function: GO:0001716 L-amino-acid oxidase activity
Specific form of: an L-alpha-amino acid + O2 + H2O = a 2-oxocarboxylate + H2O2 + NH4(+) (RHEA:13781)
